MNXR155039: Heptanoyl-l-carnitine:carnitine antiport (Cytosol to mitochondria)

Reaction: Heptanoyl-l-carnitine (MNXM1093206) [side 1] + (R)-carnitine (MNXM1105737) [side 2] = Heptanoyl-l-carnitine (MNXM1093206) [side 2] + (R)-carnitine (MNXM1105737) [side 1]
Mass and charge balanced. Transport between compartments.
Compounds:
- Heptanoyl-l-carnitine (MNXM1093206; biggM:hptcrn)
- (R)-carnitine (MNXM1105737; chebi:16347), C7H15NO3, charge 0, SMILES C[N+](C)(C)C[C@H](O)CC(=O)[O-]

The same reaction in each source database:
- BiGG CARN70t_m (Heptanoyl-l-carnitine:carnitine antiport (Cytosol to mitochondria)): L-Carnitine [cytosol] + Heptanoyl-l-carnitine [mitochondrion] = L-Carnitine [mitochondrion] + Heptanoyl-l-carnitine [cytosol]
